Methyl farnesoate (cpd16291) in ModelSEED biochemistry

formula C16H26O2, charge 0, mass 250.0; SMILES COC(=O)/C=C(\C)CC/C=C(\C)CCC=C(C)C; InChIKey NWKXNIPBVLQYAB-VDQVFBMKSA-N

Synonyms: (2E,6E)-3,7,11-trimethyl-dodeca-2,6,10-trienoic acid methyl ester; (2E,6E)-farnesyl methyl ester; (trans,trans)-2,6,10-dodecatrienoic acid, 3,7,11-trimethyl-, methyl ester; 2,6,10-Dodecatrienoic acid, 3,7,11-trimethyl-, methyl ester, (2E,6E)-; 2,6,10-Dodecatrienoic acid, 3,7,11-trimethyl-, methyl ester, (E,E)-; Methyl (2E,6E)-3,7,11-trimethyl-2,6,10-dodecatrienoate; Methyl 3,7,11-trimethyl-2,6,10-dodecatrienoate; Methyl farnesate

KEGG C16503; MetaCyc CPD-12586; ChEBI 80535

Formed in:
- Farnesoic acid <=> Methyl farnesoate (rxn11533)
- S-Adenosyl-L-methionine + Farnesoic acid <=> S-Adenosyl-homocysteine + Methyl farnesoate (rxn21970, EC 2.1.1.-, 2.1.1.325)
Consumed in:
- NADPH + O2 + H+ + Methyl farnesoate => H2O + NADP + Juvenile hormone III (rxn11534, EC 1.14.13.-)
- O2 + Methyl farnesoate + Reduced flavin <=> H2O + H+ + Juvenile hormone III + Flavin (rxn43729, EC 1.14.14.127)
- O2 + Methyl farnesoate + reduced [NADPH--hemoprotein reductase] <=> H2O + H+ + Juvenile hormone III + oxidized [NADPH--hemoprotein reductase] (rxn51781)